Text mining of the figure suggests these Homo sapiens genes: BTK, TRAF3, TRAF2, RELA, RELB

Caption: Drug Targeting Approaches Converge on NF-κB Pathways
Paper: NF-κB: master regulator of cellular responses in health and disease. Alexander Hoffmann, et al. Immun Inflamm. 2025 Sep 4;1(1). PMC12883533, F7
Pathway figure: NFKB: master regulator of cellular responses in health and disease
